GPR55
Type: protein
Organism: Homo sapiens
Identifier: Q9Y2T6
Protein name: G protein-coupled receptor 55

Curated causal relations that act on it:
- lysophosphatidylinositol 22:6 (small molecule) up-regulates the activity of GPR55 by chemical activation.
  Evidence (PMID 31160049; Homo sapiens, HEK-293A cell; Ligand-GPCR dataset): Here we systematically quantified ligand-induced interactions between 148 GPCRs and all 11 unique G alpha subunit C-termini. For each receptor, we probed chimeric G alpha subunit activation via a transforming growth factor-alpha (TGF alpha) shedding response in HEK293 cells lacking endogenous Gq/11- and G12/13- signaling.   We defined positive coupling if any member of the subfamily scored LogRAi ≥ -1 and negative coupling if all of the members scored LogRAi < -1 (Figure 3A-B). ROC analysis gives AUC = 0.78 (Figure S4A) when considering high-confidence known coupling data and suggested a threshold of LogRAi ≥ -1.0 for defining true couplings.   The score associated to this interaction has a LogRAi ≥ -1.0.